MNXR144302: tripeptide aminopeptidase

Reaction: glycine (MNXM29) + Gly-Phe (MNXM739789) = Gly-Gly-Phe (MNXM729753) + H2O (WATER)
Mass and charge balanced.
EC numbers: 3.4.11.4 (tripeptide aminopeptidase)

The same reaction in each source database:
- SABIO-RK 10093: H2O + Glycyl-glycyl-L-phenylalanine = Glycine + Glycyl-L-phenylalanine
